MNXR106400: ATP:ADP phosphatransferase

Reaction: ATP (MNXM3) [side 1] + ADP (MNXM40333) [side 1] = ATP (MNXM3) [side 2] + ADP (MNXM40333) [side 2]
Mass and charge balanced. Transport between compartments.
EC numbers: 2.7.4.6 (nucleoside-diphosphate kinase)

The same reaction in each source database:
- KEGG R00124#1 (ATP:ADP phosphatransferase): ATP [inside] + ADP [inside] <=> ADP [outside] + ATP [outside]
